alpha-D-Glc-(1->3)-L-alpha-D-Hep-(1->3)-4-O-PO3(2-)-L-alpha-D-Hep-(1->5)-[alpha-Kdo-(2->4)]-alpha-Kdo-(2->6)-lipid A + ADP-L-glycero-beta-D-manno-heptose = alpha-D-Glc-(1->3)-[L-alpha-D-Hep-(1->7)]-L-alpha-D-Hep-(1->3)-4-O-PO3(2-)-L-alpha-D-Hep-(1->5)-[alpha-Kdo-(2->4)]-alpha-Kdo-(2->6)-lipid A + ADP + H(+)
Rhea reaction RHEA:29923

Left side:
- alpha-D-Glc-(1->3)-L-alpha-D-Hep-(1->3)-4-O-PO3(2-)-L-alpha-D-Hep-(1->5)-[alpha-Kdo-(2->4)]-alpha-Kdo-(2->6)-lipid A [glucosyl-heptosyl-4-phosphonatoheptosyl-(KDO)2-lipid A(8−)]: CHEBI:61998; formula C130H229N2O59P3, charge -8; SMILES CCCCCCCCCCCCCC(=O)O[C@H](CCCCCCCCCCC)CC(=O)O[C@@H]1[C@@H](NC(=O)C[C@@H](CCCCCCCCCCC)OC(=O)CCCCCCCCCCC)[C@H](OC[C@H]2O[C@H](OP(=O)([O-])[O-])[C@H](NC(=O)C[C@H](O)CCCCCCCCCCC)[C@@H](OC(=O)C[C@H](O)CCCCCCCCCCC)[C@@H]2O)O[C@H](CO[C@]2(C(=O)[O-])C[C@@H](O[C@]3(C(=O)[O-])C[C@@H](O)[C@@H](O)[C@@H]([C@H](O)CO)O3)[C@@H](O[C@H]3O[C@H]([C@@H](O)CO)[C@@H](OP(=O)([O-])[O-])[C@H](O[C@H]4O[C@H]([C@@H](O)CO)[C@@H](O)[C@H](O[C@H]5O[C@H](CO)[C@@H](O)[C@H](O)[C@H]5O)[C@@H]4O)[C@@H]3O)[C@@H]([C@H](O)CO)O2)[C@H]1OP(=O)([O-])[O-]
- ADP-L-glycero-beta-D-manno-heptose [ADP-L-glycero-β-D-manno-heptose(2−)]: CHEBI:61506; formula C17H25N5O16P2, charge -2; SMILES Nc1ncnc2c1ncn2[C@@H]1O[C@H](COP(=O)([O-])OP(=O)([O-])O[C@@H]2O[C@H]([C@@H](O)CO)[C@@H](O)[C@H](O)[C@@H]2O)[C@@H](O)[C@H]1O
Right side:
- alpha-D-Glc-(1->3)-[L-alpha-D-Hep-(1->7)]-L-alpha-D-Hep-(1->3)-4-O-PO3(2-)-L-alpha-D-Hep-(1->5)-[alpha-Kdo-(2->4)]-alpha-Kdo-(2->6)-lipid A [glucosyl-(heptosyl)2-4-phosphonatoheptosyl-(KDO)2-lipid A(8−)]: CHEBI:61999; formula C137H241N2O65P3, charge -8; SMILES CCCCCCCCCCCCCC(=O)O[C@H](CCCCCCCCCCC)CC(=O)O[C@@H]1[C@@H](NC(=O)C[C@@H](CCCCCCCCCCC)OC(=O)CCCCCCCCCCC)[C@H](OC[C@H]2O[C@H](OP(=O)([O-])[O-])[C@H](NC(=O)C[C@H](O)CCCCCCCCCCC)[C@@H](OC(=O)C[C@H](O)CCCCCCCCCCC)[C@@H]2O)O[C@H](CO[C@]2(C(=O)[O-])C[C@@H](O[C@]3(C(=O)[O-])C[C@@H](O)[C@@H](O)[C@@H]([C@H](O)CO)O3)[C@@H](O[C@H]3O[C@H]([C@@H](O)CO)[C@@H](OP(=O)([O-])[O-])[C@H](O[C@H]4O[C@H]([C@@H](O)CO[C@H]5O[C@H]([C@@H](O)CO)[C@@H](O)[C@H](O)[C@@H]5O)[C@@H](O)[C@H](O[C@H]5O[C@H](CO)[C@@H](O)[C@H](O)[C@H]5O)[C@@H]4O)[C@@H]3O)[C@@H]([C@H](O)CO)O2)[C@H]1OP(=O)([O-])[O-]
- ADP [ADP(3−)]: CHEBI:456216; formula C10H12N5O10P2, charge -3; SMILES Nc1ncnc2c1ncn2[C@@H]1O[C@H](COP(=O)([O-])OP(=O)([O-])[O-])[C@@H](O)[C@H]1O
- H(+) [hydron]: CHEBI:15378; formula H, charge 1; SMILES [H+]
Reaction SMILES (left to right): [H][C@]1([C@H](O)CO)O[C@@](O[C@@H]2C[C@](OC[C@H]3O[C@@H](OC[C@H]4O[C@H](OP(=O)([O-])[O-])[C@H](NC(=O)C[C@H](O)CCCCCCCCCCC)[C@@H](OC(=O)C[C@H](O)CCCCCCCCCCC)[C@@H]4O)[C@H](NC(=O)C[C@@H](CCCCCCCCCCC)OC(=O)CCCCCCCCCCC)[C@@H](OC(=O)C[C@@H](CCCCCCCCCCC)OC(=O)CCCCCCCCCCCCC)[C@@H]3OP(=O)([O-])[O-])(C(=O)[O-])O[C@]([H])([C@H](O)CO)[C@@H]2O[C@H]2O[C@H]([C@@H](O)CO)[C@@H](OP(=O)([O-])[O-])[C@H](O[C@H]3O[C@H]([C@@H](O)CO)[C@@H](O)[C@H](O[C@H]4O[C@H](CO)[C@@H](O)[C@H](O)[C@H]4O)[C@@H]3O)[C@@H]2O)(C(=O)[O-])C[C@@H](O)[C@H]1O.[H][C@]1([C@@H](O)CO)O[C@@H](OP(=O)([O-])OP(=O)([O-])OC[C@H]2O[C@@H](N3C=NC4=C(N)N=CN=C43)[C@H](O)[C@@H]2O)[C@@H](O)[C@@H](O)[C@@H]1O>>[H][C@]1([C@H](O)CO)O[C@@](O[C@@H]2C[C@](OC[C@H]3O[C@@H](OC[C@H]4O[C@H](OP(=O)([O-])[O-])[C@H](NC(=O)C[C@H](O)CCCCCCCCCCC)[C@@H](OC(=O)C[C@H](O)CCCCCCCCCCC)[C@@H]4O)[C@H](NC(=O)C[C@@H](CCCCCCCCCCC)OC(=O)CCCCCCCCCCC)[C@@H](OC(=O)C[C@@H](CCCCCCCCCCC)OC(=O)CCCCCCCCCCCCC)[C@@H]3OP(=O)([O-])[O-])(C(=O)[O-])O[C@]([H])([C@H](O)CO)[C@@H]2O[C@H]2O[C@H]([C@@H](O)CO)[C@@H](OP(=O)([O-])[O-])[C@H](O[C@H]3O[C@H]([C@@H](O)CO[C@H]4O[C@H]([C@@H](O)CO)[C@@H](O)[C@H](O)[C@@H]4O)[C@@H](O)[C@H](O[C@H]4O[C@H](CO)[C@@H](O)[C@H](O)[C@H]4O)[C@@H]3O)[C@@H]2O)(C(=O)[O-])C[C@@H](O)[C@H]1O.NC1=NC=NC2=C1N=CN2[C@@H]1O[C@H](COP(=O)([O-])OP(=O)([O-])[O-])[C@@H](O)[C@H]1O.[H+]
Status: approved, chemically balanced.
Gene Ontology function: GO:0071967 lipopolysaccharide core heptosyltransferase activity
Cross-references: EcoCyc RXN0-5122; MetaCyc RXN0-5122
